MNXR206838: reaction in the MetaNetX namespace

Reaction: PMF (MNXM01) [side 1] + SCH 488128 (MNXM1560740) [side 1] = PMF (MNXM01) [side 2] + SCH 488128 (MNXM1560740) [side 2]
Mass and charge balanced. Transport between compartments.
Compounds:
- PMF (MNXM01; mnx:PMF), H, charge 1, SMILES [H+]
- SCH 488128 (MNXM1560740; vmhM:sch_488128), C30H28F2NO9, charge -1, SMILES O=C(O)[C@@H]1OC(O[C@@H](CC[C@H]2C(=O)N(C3=CC=C(F)C=C3)[C@@H]2C2=CC=C([O-])C=C2)C2=CC=C(F)C=C2)[C@@H](O)[C@H](O)[C@H]1O

The same reaction in each source database:
- VMH SCH_488128t2: h [extracellular] + SCH 488128 [extracellular] => h [cytosol] + SCH 488128 [cytosol]
- VMH SCH_488128t2pp: h [periplasm] + SCH 488128 [periplasm] => h [cytosol] + SCH 488128 [cytosol]
